EC 1.97.1.1: chlorate reductase

Reaction catalysed:
- chlorate + AH2 = chlorite + A + H2O
Comments:
- Flavins or benzylviologen can act as acceptor.
Class: Oxidoreductases (EC 1.-.-.-) > Other oxidoreductases (EC 1.97.-.-) > Other oxidoreductases (EC 1.97.1.-)
Rhea reactions: chlorate + AH2 = chlorite + A + H2O (RHEA:16349)
Cofactors recorded on its proteins: [4Fe-4S] cluster (2), Mo-bis(molybdopterin guanine dinucleotide) (2)

Swiss-Prot proteins (2 in 2 organisms):
- Ideonella dechloratans: clrA (P60068)
- Stutzerimonas chloritidismutans (Pseudomonas chloritidismutans): P83448
